# transcriptional regulator PrtN (prtN, PA0610)

Organism: Pseudomonas aeruginosa PAO1
Location: Unknown
General function: regulation of transcription, DNA-templated, positive regulation of secondary metabolite biosynthetic process

## Gene Ontology
Process: regulation of transcription, DNA-templated; positive regulation of secondary metabolite biosynthetic process